Regulon: teb1 regulon
Species: Schizosaccharomyces pombe
Database: Gene Ontology annotations (PomBase)
Regulator gene: SPAC13G7.10, Myb family telomere binding protein

Targets (61):
- ssa1 (SPAC13G7.02c), heat shock protein Ssa1: target of RNA polymerase II cis-regulatory region sequence-specific DNA binding, high-throughput direct assay, PMID 40015273
- upf3 (SPAC13G7.03), protein upf3: target of RNA polymerase II cis-regulatory region sequence-specific DNA binding, high-throughput direct assay, PMID 40015273
- rrp1 (SPAC17A2.12), ATP-dependent DNA helicase: target of RNA polymerase II cis-regulatory region sequence-specific DNA binding, high-throughput direct assay, PMID 40015273
- hhf1 (SPAC1834.03c), histone H4 h4.1: target of RNA polymerase II cis-regulatory region sequence-specific DNA binding, high-throughput direct assay, PMID 40015273
- hht1 (SPAC1834.04), histone H3 h3.1: target of RNA polymerase II cis-regulatory region sequence-specific DNA binding, high-throughput direct assay, PMID 40015273
- gdt1 (SPAC186.05c), GDT1-like protein: target of RNA polymerase II cis-regulatory region sequence-specific DNA binding, high-throughput direct assay, PMID 40015273
- SPOM_SPAC186.06 (SPAC186.06), isomerase: target of RNA polymerase II cis-regulatory region sequence-specific DNA binding, high-throughput direct assay, PMID 40015273
- hta2 (SPAC19G12.06c), histone H2A beta: target of RNA polymerase II cis-regulatory region sequence-specific DNA binding, high-throughput direct assay, PMID 40015273
- plb1 (SPAC1A6.04c), lysophospholipase 1: target of RNA polymerase II cis-regulatory region sequence-specific DNA binding, high-throughput direct assay, PMID 40015273
- SPOM_SPAC26F1.11 (SPAC26F1.11), uncharacterized protein: target of RNA polymerase II cis-regulatory region sequence-specific DNA binding, high-throughput direct assay, PMID 40015273
- SPOM_SPAC26H5.09C (SPAC26H5.09c), gfo/idh/mocA family oxidoreductase: target of RNA polymerase II cis-regulatory region sequence-specific DNA binding, high-throughput direct assay, PMID 40015273
- tif51 (SPAC26H5.10c), translation elongation factor eIF5A: target of RNA polymerase II cis-regulatory region sequence-specific DNA binding, high-throughput direct assay, PMID 40015273
- mug56 (SPAC26H5.11), spore wall assembly protein: target of RNA polymerase II cis-regulatory region sequence-specific DNA binding, high-throughput direct assay, PMID 40015273
- SPOM_SPAC27E2.11C (SPAC27E2.11c), Schizosaccharomyces specific protein: target of RNA polymerase II cis-regulatory region sequence-specific DNA binding, high-throughput direct assay, PMID 40015273
- dbl4 (SPAC328.02), ubiquitin-protein ligase: target of RNA polymerase II cis-regulatory region sequence-specific DNA binding, high-throughput direct assay, PMID 40015273
- tps1 (SPAC328.03), alpha,alpha-trehalose-phosphate synthase (UDP-forming): target of RNA polymerase II cis-regulatory region sequence-specific DNA binding, high-throughput direct assay, PMID 40015273
- ppc89 (SPAC4H3.11c), protein Ppc89: target of RNA polymerase II cis-regulatory region sequence-specific DNA binding, high-throughput direct assay, PMID 40015273
- eft201 (SPAC513.01c), translation elongation factor 2 eft201: target of RNA polymerase II cis-regulatory region sequence-specific DNA binding, high-throughput direct assay, PMID 40015273
- acp2 (SPAC631.01c), F-actin-capping protein beta subunit acp2: target of RNA polymerase II cis-regulatory region sequence-specific DNA binding, high-throughput direct assay, PMID 40015273
- bdf2 (SPAC631.02), bromodomain-containing protein: target of RNA polymerase II cis-regulatory region sequence-specific DNA binding, high-throughput direct assay, PMID 40015273
- alg3 (SPAC7D4.06c), dolichol-P-Man-dependent alpha(1-3) mannosyltransferase Alg3: target of RNA polymerase II cis-regulatory region sequence-specific DNA binding, high-throughput direct assay, PMID 40015273
- trx1 (SPAC7D4.07c), thioredoxin Trx1: target of RNA polymerase II cis-regulatory region sequence-specific DNA binding, high-throughput direct assay, PMID 40015273
- SPOM_SPAC7D4.08 (SPAC7D4.08), uncharacterized protein: target of RNA polymerase II cis-regulatory region sequence-specific DNA binding, high-throughput direct assay, PMID 40015273
- slp1 (SPAC821.08c), ubiquitin ligase Slp1: target of RNA polymerase II cis-regulatory region sequence-specific DNA binding, high-throughput direct assay, PMID 40015273
- pfl2 (SPAPB15E9.01c), protein Pfl2: target of RNA polymerase II cis-regulatory region sequence-specific DNA binding, high-throughput direct assay, PMID 40015273
- hht3 (SPBC1105.11c), histone H3 h3.3: target of RNA polymerase II cis-regulatory region sequence-specific DNA binding, high-throughput direct assay, PMID 40015273
- hhf3 (SPBC1105.12), histone H4 h4.3: target of RNA polymerase II cis-regulatory region sequence-specific DNA binding, high-throughput direct assay, PMID 40015273
- uap2 (SPBC1289.02c), U2 snRNP-associated protein Uap2: target of RNA polymerase II cis-regulatory region sequence-specific DNA binding, high-throughput direct assay, PMID 40015273
- spi1 (SPBC1289.03c), Ran GTPase Spi1: target of RNA polymerase II cis-regulatory region sequence-specific DNA binding, high-throughput direct assay, PMID 40015273
- fhn1 (SPBC1685.13), eisosome assembly protein Fhn1: target of RNA polymerase II cis-regulatory region sequence-specific DNA binding, high-throughput direct assay, PMID 40015273
- mot1 (SPBC1826.01c), TATA-binding protein-associated factor Mot1: target of RNA polymerase II cis-regulatory region sequence-specific DNA binding, high-throughput direct assay, PMID 40015273
- tdh1 (SPBC32F12.11), glyceraldehyde-3-phosphate dehydrogenase Tdh1: target of RNA polymerase II cis-regulatory region sequence-specific DNA binding, high-throughput direct assay, PMID 40015273
- nep2 (SPBC32H8.02c), NEDD8 protease Nep2: target of RNA polymerase II cis-regulatory region sequence-specific DNA binding, high-throughput direct assay, PMID 40015273
- SPOM_SPBC32H8.15 (SPBC32H8.15), uncharacterized protein: target of RNA polymerase II cis-regulatory region sequence-specific DNA binding, high-throughput direct assay, PMID 40015273
- SPOM_SPBC36.02C (SPBC36.02c), spermidine family transporter: target of RNA polymerase II cis-regulatory region sequence-specific DNA binding, high-throughput direct assay, PMID 40015273
- hsp16 (SPBC3E7.02c), heat shock protein Hsp16: target of RNA polymerase II cis-regulatory region sequence-specific DNA binding, high-throughput direct assay, PMID 40015273
- SPOM_SPCC1235.01 (SPCC1235.01), uncharacterized protein: target of RNA polymerase II cis-regulatory region sequence-specific DNA binding, high-throughput direct assay, PMID 40015273
- sap1 (SPCC1672.02c), switch-activating protein Sap1: target of RNA polymerase II cis-regulatory region sequence-specific DNA binding, high-throughput direct assay, PMID 40015273
- ssa2 (SPCC1739.13), heat shock protein Ssa2: target of RNA polymerase II cis-regulatory region sequence-specific DNA binding, high-throughput direct assay, PMID 40015273
- wtf24 (SPCC830.02), pseudo: target of RNA polymerase II cis-regulatory region sequence-specific DNA binding, high-throughput direct assay, PMID 40015273
- SPOM_SPNCRNA.1054 (SPNCRNA.1054), ncRNA: target of RNA polymerase II cis-regulatory region sequence-specific DNA binding, high-throughput direct assay, PMID 40015273
- SPOM_SPNCRNA.1116 (SPNCRNA.1116), ncRNA: target of RNA polymerase II cis-regulatory region sequence-specific DNA binding, high-throughput direct assay, PMID 40015273
- SPOM_SPNCRNA.1165 (SPNCRNA.1165), ncRNA: target of RNA polymerase II cis-regulatory region sequence-specific DNA binding, high-throughput direct assay, PMID 40015273
- SPOM_SPNCRNA.1389 (SPNCRNA.1389), ncRNA: target of RNA polymerase II cis-regulatory region sequence-specific DNA binding, high-throughput direct assay, PMID 40015273
- SPOM_SPNCRNA.1390 (SPNCRNA.1390), ncRNA: target of RNA polymerase II cis-regulatory region sequence-specific DNA binding, high-throughput direct assay, PMID 40015273
- SPOM_SPNCRNA.1540 (SPNCRNA.1540), ncRNA: target of RNA polymerase II cis-regulatory region sequence-specific DNA binding, high-throughput direct assay, PMID 40015273
- SPOM_SPNCRNA.1542 (SPNCRNA.1542), ncRNA: target of RNA polymerase II cis-regulatory region sequence-specific DNA binding, high-throughput direct assay, PMID 40015273
- SPOM_SPNCRNA.1610 (SPNCRNA.1610), ncRNA: target of RNA polymerase II cis-regulatory region sequence-specific DNA binding, high-throughput direct assay, PMID 40015273
- SPOM_SPNCRNA.163 (SPNCRNA.163), ncRNA: target of RNA polymerase II cis-regulatory region sequence-specific DNA binding, high-throughput direct assay, PMID 40015273
- SPOM_SPNCRNA.209 (SPNCRNA.209), ncRNA: target of RNA polymerase II cis-regulatory region sequence-specific DNA binding, high-throughput direct assay, PMID 40015273
- SPOM_SPNCRNA.466 (SPNCRNA.466), ncRNA: target of RNA polymerase II cis-regulatory region sequence-specific DNA binding, high-throughput direct assay, PMID 40015273
- SPOM_SPNCRNA.529 (SPNCRNA.529), ncRNA: target of RNA polymerase II cis-regulatory region sequence-specific DNA binding, high-throughput direct assay, PMID 40015273
- prl53 (SPNCRNA.53), ncRNA: target of RNA polymerase II cis-regulatory region sequence-specific DNA binding, high-throughput direct assay, PMID 40015273
- SPOM_SPNCRNA.540 (SPNCRNA.540), ncRNA: target of RNA polymerase II cis-regulatory region sequence-specific DNA binding, high-throughput direct assay, PMID 40015273
- SPNCRNA.5824: target of RNA polymerase II cis-regulatory region sequence-specific DNA binding, high-throughput direct assay, PMID 40015273
- SPOM_SPNCRNA.811 (SPNCRNA.811), ncRNA: target of RNA polymerase II cis-regulatory region sequence-specific DNA binding, high-throughput direct assay, PMID 40015273
- SPOM_SPNCRNA.942 (SPNCRNA.942), ncRNA: target of RNA polymerase II cis-regulatory region sequence-specific DNA binding, high-throughput direct assay, PMID 40015273
- SPOM_SPNCRNA.954 (SPNCRNA.954), ncRNA: target of RNA polymerase II cis-regulatory region sequence-specific DNA binding, high-throughput direct assay, PMID 40015273
- SPOM_SPNCRNA.963 (SPNCRNA.963), ncRNA: target of RNA polymerase II cis-regulatory region sequence-specific DNA binding, high-throughput direct assay, PMID 40015273
- snr62 (SPSNORNA.30), ncRNA: target of RNA polymerase II cis-regulatory region sequence-specific DNA binding, high-throughput direct assay, PMID 40015273
- ams2 (SPCC290.04), GATA-type transcription factor Ams2: target of transcription coregulator activity, experiment, PMID 27901072
